Pathway: UMP biosynthesis via de novo pathway
Organism: Bifidobacterium animalis subsp. lactis (strain AD011)

Class: Pyrimidine metabolism

Sub-pathway: (S)-dihydroorotate from bicarbonate
Step 1 of 3: Carbamoyl phosphate synthase large chain, gene carB (BLA_1154), UniProt B8DTW3, EC 6.3.4.16, 6.3.5.5
  hydrogencarbonate + L-glutamine + 2 ATP + H2O = carbamoyl phosphate + L-glutamate + 2 ADP + phosphate + 2 H(+) [RHEA:18633]
  hydrogencarbonate + NH4(+) + 2 ATP = carbamoyl phosphate + 2 ADP + phosphate + 2 H(+) [RHEA:18029]
  Cofactors: Mg(2+), Mn(2+)
  Function: Large subunit of the glutamine-dependent carbamoyl phosphate synthetase (CPSase). CPSase catalyzes the formation of carbamoyl phosphate from the ammonia moiety of glutamine, carbonate, and phosphate donated by ATP, constituting the first step of 2 biosynthetic pathways, one leading to arginine and/or urea and the other to pyrimidine nucleotides. The large subunit (synthetase) binds the substrates ammonia (free or transferred from glutamine from the small subunit), hydrogencarbonate and ATP and carries out an ATP-coupled ligase reaction, activating hydrogencarbonate by forming carboxy phosphate which reacts with ammonia to form carbamoyl phosphate.
  Evidence for the pathway: by sequence model

Sub-pathway: UMP from orotate
Step 1 of 2: Orotate phosphoribosyltransferase, gene pyrE (BLA_1390), UniProt B8DUJ6, EC 2.4.2.10
  orotidine 5'-phosphate + diphosphate = orotate + 5-phospho-alpha-D-ribose 1-diphosphate [RHEA:10380]
  Cofactors: Mg(2+)
  Evidence for the pathway: by sequence model
